beta-L-Arabinose 1-phosphate
KEGG compound C03906

Properties
Formula: C5H11O8P
Exact mass: 230.0192
Mol weight: 230.11

Reactions
ATP + L-Arabinose <=> ADP + beta-L-Arabinose 1-phosphate (R01754, EC 2.7.1.46)
UTP + beta-L-Arabinose 1-phosphate <=> Diphosphate + UDP-L-arabinose (R03077, EC 2.7.7.64)

Pathways
Amino sugar and nucleotide sugar metabolism (map00520)
Metabolic pathways (map01100)
Biosynthesis of nucleotide sugars (map01250)

Modules
UDP-L-Ara biosynthesis, L-Ala => UDP-L-Ala (M00998)

Cross-references
PubChem: 6637
ChEBI: 15807
J-GLOBAL: J2.744.551I
